tetrachloroisophthalonitrile
Apis mellifera, Comparative Toxicogenomics Database, MeSH C005806

Tetrachloroisophthalonitrile affects the expression of mRNA:
- GSTD1 (PMID 31813703)

Tetrachloroisophthalonitrile results in increased expression of mRNA:
- PKA-C1 (PMID 31813703)

Effects on cell and tissue processes:
- tetrachloroisophthalonitrile results in decreased antennal morphogenesis, in Arthropod Antennae (PMID 31813703)
- tetrachloroisophthalonitrile results in decreased eclosion, in Body Regions (PMID 31813703)
- tetrachloroisophthalonitrile results in decreased gland morphogenesis, in Exocrine Glands, Acinar Cells (PMID 31813703)
- tetrachloroisophthalonitrile results in decreased larval development, in Body Regions (PMID 31813703)
- tetrachloroisophthalonitrile results in increased negative regulation of multicellular organism growth, in Body Regions (PMID 31813703)
- tetrachloroisophthalonitrile results in decreased pupation, in Body Regions (PMID 31813703)
